Pathway: CTP biosynthesis via de novo pathway
Organism: Salmonella typhimurium (strain LT2 / SGSC1412 / ATCC 700720)

Class: Pyrimidine metabolism

Sub-pathway: UDP from UMP (UMPK route)
Step 1 of 1: Uridylate kinase, gene pyrH (STM0218), UniProt P65933, EC 2.7.4.22
  UMP + ATP = UDP + ADP [RHEA:24400]
  Regulation: Allosterically activated by GTP. Probably inhibited by UTP.
  Location: Cytoplasm
  Function: Catalyzes the reversible phosphorylation of UMP to UDP.

Sub-pathway: CTP from UDP
Step 2 of 2: CTP synthase, gene pyrG (STM2953), UniProt P65921, EC 6.3.4.2
  UTP + L-glutamine + ATP + H2O = CTP + L-glutamate + ADP + phosphate + 2 H(+) [RHEA:26426]
  L-glutamine + H2O = L-glutamate + NH4(+) [RHEA:15889]
  UTP + NH4(+) + ATP = CTP + ADP + phosphate + 2 H(+) [RHEA:16597]
  Regulation: Allosterically activated by GTP, when glutamine is the substrate; GTP has no effect on the reaction when ammonia is the substrate. The allosteric effector GTP functions by stabilizing the protein conformation that binds the tetrahedral intermediate(s) formed during glutamine hydrolysis. Inhibited by the product CTP, via allosteric rather than competitive inhibition.
  Evidence for the pathway: by sequence model
